# homeobox protein SIX4
KEGG ortholog K15615
Symbol: SIX4

[Pathways]
Transcriptional misregulation in cancer (map05202)

[Functional classification]
KEGG Orthology (KO) > Brite Hierarchies > Protein families: genetic information processing > Transcription factors
Transcription factors > Eukaryotic type > Helix-turn-helix > Homeo domain SINE

[Genes in model organisms]
Homo sapiens (human): SIX4
Mus musculus (house mouse): Six4
Drosophila melanogaster (fruit fly): Six4
Rattus norvegicus (rat): Six4
Danio rerio (zebrafish): six4b, six4a

[References]
Christensen KL et al. The six family of homeobox genes in development and cancer. Adv Cancer Res 101:93-126 (2008) doi:10.1016/S0065-230X(08)00405-3
